Nitrate reduction (assimilation) in Shigella boydii serotype 18 (strain CDC 3083-94 / BS512)

Class: Nitrogen metabolism

Member: Cytochrome c-552, gene nrfA (SbBS512_E4591), UniProt B2TXA4, EC 1.7.2.2
  6 Fe(III)-[cytochrome c] + NH4(+) + 2 H2O = 6 Fe(II)-[cytochrome c] + nitrite + 8 H(+) [RHEA:13089]
  Cofactors: Ca(2+), heme c
  Location: Periplasm
  Evidence for the pathway: by sequence model
